Organism: Hyphomonas neptunium (strain ATCC 15444)

Sub-pathway: N(2)-acetyl-L-ornithine from L-glutamate
Step 2 of 4: Acetylglutamate kinase, gene argB (HNE_0418), UniProt Q0C545, EC 2.7.2.8
  N-acetyl-L-glutamate + ATP = N-acetyl-L-glutamyl 5-phosphate + ADP [RHEA:14629]
  Location: Cytoplasm
  Evidence for the pathway: by sequence model

Sub-pathway: carbamoyl phosphate from bicarbonate
Step 1 of 1: Carbamoyl phosphate synthase small chain, gene carA (HNE_2892), UniProt Q0BY73, EC 6.3.5.5
  hydrogencarbonate + L-glutamine + 2 ATP + H2O = carbamoyl phosphate + L-glutamate + 2 ADP + phosphate + 2 H(+) [RHEA:18633]
  L-glutamine + H2O = L-glutamate + NH4(+) [RHEA:15889]
  Evidence for the pathway: by sequence model

Sub-pathway: L-arginine from L-ornithine and carbamoyl phosphate
Step 1 of 3: Ornithine carbamoyltransferase, gene argF (HNE_0592), UniProt Q0C4M2, EC 2.1.3.3
  carbamoyl phosphate + L-ornithine = L-citrulline + phosphate + H(+) [RHEA:19513]
  Location: Cytoplasm
  Function: Reversibly catalyzes the transfer of the carbamoyl group from carbamoyl phosphate (CP) to the N(epsilon) atom of ornithine (ORN) to produce L-citrulline.
  Evidence for the pathway: by sequence model
Step 2 of 3: Argininosuccinate synthase, gene argG (HNE_3491), UniProt Q0BWI1, EC 6.3.4.5
  L-citrulline + L-aspartate + ATP = 2-(N(omega)-L-arginino)succinate + AMP + diphosphate + H(+) [RHEA:10932]
  Location: Cytoplasm
  Evidence for the pathway: by sequence model
Step 3 of 3: Argininosuccinate lyase, gene argH (HNE_3465), UniProt Q0BWK6, EC 4.3.2.1
  2-(N(omega)-L-arginino)succinate = fumarate + L-arginine [RHEA:24020]
  Location: Cytoplasm
  Evidence for the pathway: by sequence model

Pathway: L-arginine biosynthesis (amino-acid biosynthesis) in Hyphomonas neptunium (strain ATCC 15444).
